Class: protein

Members:
aryl hydrocarbon receptor: AHR (aryl hydrocarbon receptor)
aryl hydrocarbon receptor nuclear translocator: ARNT (aryl hydrocarbon receptor nuclear translocator)
MYC proto-oncogene, bHLH transcription factor: MYC (MYC proto-oncogene, bHLH transcription factor)
oligodendrocyte transcription factor 2: OLIG2 (oligodendrocyte transcription factor 2)
transcription factor 4: TCF4 (transcription factor 4)

Target family: Basic helix-loop-helix (BHLH) TFs